23S rRNA (uridine2552-2'-O)-methyltransferase
KEGG ortholog K02427
Symbol: rlmE, rrmJ, ftsJ
EC: 2.1.1.166

Diseases
- Mitochondrial DNA depletion syndrome (H00469)

Functional classification
- KEGG Orthology (KO) > Brite Hierarchies > Protein families: genetic information processing > Ribosome biogenesis
- Enzymes > 2. Transferases > 2.1  Transferring one-carbon groups > 2.1.1  Methyltransferases > 2.1.1.166  23S rRNA (uridine2552-2'-O)-methyltransferase
- Ribosome biogenesis > Prokaryotic type > rRNA modification factors > 23S rRNA modification factors

Genes in model organisms
- Homo sapiens (human): MRM2
- Mus musculus (house mouse): Mrm2
- Drosophila melanogaster (fruit fly): Mrm2, Trm7-34
- Caenorhabditis elegans (nematode): F45G2.9
- Escherichia coli K-12 MG1655: rlmE
- Rattus norvegicus (rat): Mrm2
- Danio rerio (zebrafish): mrm2
- Schizosaccharomyces pombe (fission yeast): mrm202
- Pseudomonas aeruginosa PAO1: ftsJ

Cross-references
- COG: COG0293
- GO: 0008650

References
- Tomoyasu T et al. The Escherichia coli FtsH protein is a prokaryotic member of a protein family of putative ATPases involved in membrane functions, cell cycle control, and gene expression. J Bacteriol 175:1344-51 (1993) PMID:8444796
- Caldas T et al. The FtsJ/RrmJ heat shock protein of Escherichia coli is a 23 S ribosomal RNA methyltransferase. J Biol Chem 275:16414-9 (2000) doi:10.1074/jbc.M001854200
